Relations of Homo sapiens HACD1 in Recon X, through Pathway Commons
Pathway Commons derived these pairs by rule from the database's reactions. Any PMIDs belong to those reactions, and may not test the pair.

HACD1 catalyses a step that follows the step catalysed by GYG1 [PMID 8602861, 8661012, 9857012, 10395894, 10721716, 15238248 and 1 more]; GYG2 [PMID 8602861, 8661012, 9857012, 10395894, 10721716, 15238248 and 1 more]; GYS1 [PMID 8602861, 8661012, 9857012, 10395894, 10721716, 15238248 and 1 more]; GYS2 [PMID 8602861, 8661012, 9857012, 10395894, 10721716, 15238248 and 1 more].
HACD1 catalyses a step that precedes the step catalysed by ABCA1 [PMID 200, 8602861, 8661012, 10395894, 10574970, 10721716 and 4 more]; ACE2 [PMID 8602861, 8661012, 10395894, 10721716, 10969042, 11384769 and 2 more]; ACY1 [PMID 8602861, 8661012, 9518469, 10395894, 10721716, 15489334]; ACY3 [PMID 8252036, 8602861, 8661012, 10395894, 10721716, 10837925 and 1 more]; ADSS2 [PMID 1592113, 8602861, 8661012, 10395894, 10721716, 15489334]; ALDH1A3 [PMID 6884990, 8602861, 8661012, 10395894, 10721716, 12810727 and 1 more]; ALDH3A1 [PMID 6884990, 8602861, 8661012, 10395894, 10721716, 12810727 and 1 more]; ALDH3B1 [PMID 6884990, 8602861, 8661012, 10395894, 10721716, 12810727 and 1 more]; ALDH3B2 [PMID 6884990, 8602861, 8661012, 10395894, 10721716, 12810727 and 1 more]; ARG1 [PMID 1008818, 8602861, 8661012, 10395894, 10721716, 15489334]; ASL [PMID 3463959, 8602861, 8661012, 10395894, 10721716, 11747432 and 2 more]; ASNS [PMID 2564390, 2886907, 8602861, 8661012, 10395894, 10721716 and 1 more]; ATG9B [PMID 8602861, 8661012, 10395894, 10721716, 15489334, 18042542]; BAAT [PMID 8602861, 8661012, 10395894, 10721716, 11980911, 15489334]; BCAT1 [PMID 6933702, 8602861, 8661012, 9165094, 10395894, 10721716 and 1 more]; BCKDHB [PMID 8602861, 8661012, 10395894, 10721716, 15489334]; CAD [PMID 2565865, 6469715, 8602861, 8619816, 8661012, 10347152 and 3 more]; CDO1 [PMID 8602861, 8661012, 10395894, 10721716, 14514920, 15489334]; CNDP1 [PMID 4919261, 6993048, 8602861, 8661012, 10395894, 10721716 and 3 more]; CNDP2 [PMID 964683, 4074331, 4919261, 6993048, 8602861, 8661012 and 5 more]; CTPS2 [PMID 8602861, 8661012, 10395894, 10721716, 15489334]; DPEP1 [PMID 964683, 4074331, 8602861, 8661012, 10395894, 10721716 and 1 more]; ENPP1 [PMID 3741411, 6884990, 8602861, 8661012, 10395894, 10721716 and 5 more]; FAM227B [PMID 448355, 487087, 8602861, 8661012, 10395894, 10721716 and 1 more]; FPGS [PMID 8602861, 8661012, 10395894, 10721716, 10777604, 15489334].
HACD1 catalyses a step that precedes the step catalysed by GAD1 [PMID 1924293, 8088791, 8602861, 8661012, 10395894, 10721716 and 1 more]; GAD2 [PMID 1924293, 8088791, 8602861, 8661012, 10395894, 10721716 and 1 more]; GALK1 [PMID 448355, 487087, 8602861, 8661012, 10395894, 10721716 and 1 more]; GATM [PMID 8547310, 8602861, 8661012, 10395894, 10721716, 15489334]; GCLC [PMID 8602861, 8661012, 10395894, 10721716, 15489334]; GCLM [PMID 8602861, 8661012, 10395894, 10721716, 15489334]; GFPT1 [PMID 1460020, 8602861, 8661012, 10198162, 10395894, 10721716 and 2 more]; GFPT2 [PMID 1460020, 8602861, 8661012, 10198162, 10395894, 10721716 and 2 more]; GGT1 [PMID 8602861, 8661012, 10395894, 10721716, 15469854, 15489334]; GLUL [PMID 8602861, 8661012, 10395894, 10721716, 15489334]; GMPS [PMID 8602861, 8661012, 10395894, 10721716, 15489334]; GNMT [PMID 8602861, 8661012, 10395894, 10721716, 10843803, 11810299 and 1 more]; GOT1 [PMID 2225456, 3346220, 6930651, 7113743, 8602861, 8661012 and 4 more]; GPT [PMID 8602861, 8661012, 10395894, 10721716, 11863375, 15489334]; GPT2 [PMID 8602861, 8661012, 10395894, 10721716, 11863375, 15489334]; GSS [PMID 8602861, 8661012, 10395894, 10721716, 15489334]; HAL [PMID 8530107, 8602861, 8661012, 10395894, 10721716, 15489334]; HDC [PMID 8602861, 8661012, 10395894, 10721716, 14466899, 15489334]; HIBCH [PMID 1968061, 8602861, 8661012, 10395894, 10721716, 15489334]; KYAT1 [PMID 8602861, 8661012, 8908429, 10395894, 10559215, 10721716 and 2 more]; LAP3 [PMID 1908238, 1931152, 8602861, 8661012, 10395894, 10721716 and 1 more]; LGSN [PMID 8602861, 8661012, 10395894, 10721716, 15489334]; MAT1A [PMID 8602861, 8661012, 10395894, 10721716, 15489334]; MAT2A [PMID 8602861, 8661012, 10395894, 10721716, 15489334]; MAT2B [PMID 8602861, 8661012, 10395894, 10721716, 15489334].
HACD1 catalyses a step that precedes the step catalysed by NADSYN1 [PMID 8602861, 8661012, 10395894, 10721716, 15489334]; NME1 [PMID 1296212, 1968061, 3003500, 3511062, 4762917, 4797019 and 8 more]; NME1-NME2 [PMID 1296212, 1968061, 3003500, 3511062, 4762917, 4797019 and 8 more]; NME2 [PMID 1296212, 1968061, 3003500, 3511062, 4762917, 4797019 and 8 more]; NME3 [PMID 1296212, 1968061, 3003500, 3511062, 4762917, 4797019 and 8 more]; NME4 [PMID 1296212, 1968061, 3003500, 3511062, 4762917, 4797019 and 8 more]; NME5 [PMID 1296212, 1968061, 3003500, 3511062, 4762917, 4797019 and 8 more]; NME6 [PMID 1296212, 1968061, 3003500, 3511062, 4762917, 4797019 and 8 more]; NME7 [PMID 1296212, 1968061, 3003500, 3511062, 4762917, 4797019 and 8 more]; NOS3 [PMID 7545544, 7558036, 8602861, 8661012, 10395894, 10721716 and 2 more]; NUDT12 [PMID 3741411, 6884990, 8602861, 8661012, 10395894, 10721716 and 5 more]; OGDH [PMID 3298976, 4074362, 8602861, 8661012, 10395894, 10721716 and 1 more]; OGDHL [PMID 3298976, 4074362, 8602861, 8661012, 10395894, 10721716 and 1 more]; PAH [PMID 8602861, 8661012, 9450897, 10395894, 10721716, 10727395 and 1 more]; PAICS [PMID 8602861, 8661012, 10395894, 10721716, 15489334]; PEPD [PMID 2317925, 8602861, 8661012, 10395894, 10721716, 14580160 and 3 more]; PKLR [PMID 1296212, 1968061, 3003500, 3511062, 4762917, 4797019 and 8 more]; PKM [PMID 1296212, 1968061, 3003500, 3511062, 4762917, 4797019 and 8 more]; PLD2 [PMID 8602861, 8661012, 10395894, 10721716, 11182251, 15489334]; PLPBP [PMID 8602861, 8661012, 10395894, 10721716, 15489334]; PPAT [PMID 8106516, 8380692, 8602861, 8661012, 9108165, 10395894 and 2 more]; PPCS [PMID 8602861, 8661012, 10395894, 10721716, 15489334]; PRODH2 [PMID 8602861, 8661012, 10192398, 10395894, 10721716, 11458019 and 1 more]; PSAT1 [PMID 8602861, 8661012, 10395894, 10721716, 12633500, 15489334]; PTDSS1 [PMID 8602861, 8661012, 10395894, 10721716, 15489334].
HACD1 catalyses a step that precedes the step catalysed by PTDSS2 [PMID 8602861, 8661012, 10395894, 10721716, 15489334]; RPL36A [PMID 8602861, 8661012, 10395894, 10721716, 11923312, 12906824 and 2 more]; SDS [PMID 2674117, 8602861, 8661012, 10395894, 10721716, 12361482 and 1 more]; SHMT1 [PMID 8505317, 8602861, 8611185, 8661012, 9038835, 10395894 and 2 more]; SLC16A10 [PMID 8602861, 8661012, 10395894, 10721716, 11827462, 14624363 and 2 more]; SLC17A6 [PMID 8602861, 8661012, 10395894, 10721716, 11432869, 12811560 and 2 more]; SLC17A7 [PMID 8602861, 8661012, 10395894, 10721716, 11432869, 12811560 and 2 more]; SLC17A8 [PMID 8602861, 8661012, 10395894, 10721716, 11432869, 12811560 and 2 more]; SLC1A4 [PMID 8602861, 8661012, 10395894, 10721716, 11824937, 14502423 and 2 more]; SLC1A5 [PMID 8602861, 8661012, 10395894, 10721716, 14530974, 15489334]; SLC25A12 [PMID 8602861, 8661012, 10395894, 10721716, 14598172, 15489334]; SLC25A13 [PMID 8602861, 8661012, 10395894, 10721716, 14598172, 15489334]; SLC25A15 [PMID 8602861, 8661012, 10395894, 10721716, 14598172, 15489334]; SLC25A18 [PMID 8602861, 8661012, 10395894, 10721716, 14598172, 15489334]; SLC25A2 [PMID 8602861, 8661012, 10395894, 10721716, 14598172, 15489334]; SLC25A22 [PMID 8602861, 8661012, 10395894, 10721716, 14598172, 15489334]; SLC32A1 [PMID 8602861, 8661012, 10395894, 10721716, 12750892, 15383652 and 1 more]; SLC36A1 [PMID 8602861, 8661012, 10395894, 10721716, 11390972, 11959859 and 1 more]; SLC38A3 [PMID 8602861, 8661012, 10395894, 10721716, 10823827, 12845534 and 2 more]; SLC38A5 [PMID 8602861, 8661012, 10395894, 10721716, 10823827, 12845534 and 2 more]; SLC3A1 [PMID 8602861, 8661012, 10395894, 10721716, 10958334, 11546643 and 4 more]; SLC3A2 [PMID 200, 8602861, 8661012, 10395894, 10574970, 10721716 and 9 more]; SLC43A1 [PMID 8602861, 8661012, 10395894, 10721716, 12930836, 14624363 and 2 more]; SLC43A2 [PMID 8602861, 8661012, 10395894, 10721716, 11827462, 12930836 and 3 more]; SLC6A5 [PMID 8602861, 8661012, 10395894, 10721716, 12719981, 15489334].
HACD1 catalyses a step that precedes the step catalysed by SLC6A7 [PMID 8602861, 8661012, 10395894, 10721716, 12719981, 15489334]; SLC7A1 [PMID 8602861, 8661012, 10395894, 10721716, 12506130, 14770310 and 2 more]; SLC7A10 [PMID 8602861, 8661012, 10395894, 10721716, 10734121, 10863037 and 2 more]; SLC7A11 [PMID 8602861, 8661012, 10395894, 10721716, 14770310, 15489334]; SLC7A5 [PMID 8602861, 8661012, 10395894, 10721716, 12634921, 14770309 and 3 more]; SLC7A6 [PMID 8602861, 8661012, 10395894, 10721716, 11546643, 14770309 and 3 more]; SLC7A7 [PMID 8602861, 8661012, 10395894, 10721716, 11546643, 14770310 and 2 more]; SLC7A8 [PMID 200, 8602861, 8661012, 10395894, 10574970, 10721716 and 6 more]; SLC7A9 [PMID 8602861, 8661012, 10395894, 10721716, 10958334, 11546643 and 3 more]; SPTLC1 [PMID 8602861, 8661012, 10395894, 10721716, 15489334]; SPTLC2 [PMID 8602861, 8661012, 10395894, 10721716, 15489334]; SUOX [PMID 7515853, 8602861, 8661012, 10395894, 10721716, 11125020 and 1 more]; TDO2 [PMID 8602861, 8661012, 8666386, 10395894, 10721716, 15489334]; TMEM91 [PMID 8602861, 8661012, 10395894, 10721716, 15489334]; TPH1 [PMID 8602861, 8661012, 10395894, 10721716, 10727395, 12379098 and 1 more]; TPH2 [PMID 8602861, 8661012, 10395894, 10721716, 10727395, 12379098 and 1 more]; TPP1 [PMID 3293467, 4778946, 6746633, 7171621, 8602861, 8661012 and 3 more]; TYR [PMID 5294951, 8602861, 8661012, 10395894, 10721716, 15489334].
HACD1 controls production of L-alanine [PMID 8602861, 8661012, 10395894, 10721716, 15489334]; L-argininium(1+) [PMID 8602861, 8661012, 10395894, 10721716, 15489334]; L-asparagine [PMID 8602861, 8661012, 10395894, 10721716, 15489334]; L-aspartate(1-) [PMID 8602861, 8661012, 10395894, 10721716, 15489334]; L-cysteine [PMID 8602861, 8661012, 10395894, 10721716, 15489334]; L-glutamate(1-) [PMID 8602861, 8661012, 10395894, 10721716, 15489334]; L-glutamine [PMID 8602861, 8661012, 10395894, 10721716, 15489334]; L-histidine [PMID 8602861, 8661012, 10395894, 10721716, 15489334]; L-isoleucine [PMID 8602861, 8661012, 10395894, 10721716, 15489334]; L-leucine [PMID 8602861, 8661012, 10395894, 10721716, 15489334]; L-lysinium(1+) [PMID 8602861, 8661012, 10395894, 10721716, 15489334]; L-methionine [PMID 8602861, 8661012, 10395894, 10721716, 15489334]; L-phenylalanine [PMID 8602861, 8661012, 10395894, 10721716, 15489334]; L-proline [PMID 8602861, 8661012, 10395894, 10721716, 15489334]; L-serine [PMID 8602861, 8661012, 10395894, 10721716, 15489334]; L-threonine [PMID 8602861, 8661012, 10395894, 10721716, 15489334]; L-tryptophan [PMID 8602861, 8661012, 10395894, 10721716, 15489334]; L-tyrosine [PMID 8602861, 8661012, 10395894, 10721716, 15489334]; L-valine [PMID 8602861, 8661012, 10395894, 10721716, 15489334]; glycine [PMID 8602861, 8661012, 10395894, 10721716, 15489334].